bisphenol A (part 5 of 5)
Gallus gallus, Comparative Toxicogenomics Database, MeSH C006780

- bisphenol A results in decreased inorganic ion homeostasis, in Kidney (PMID 35830335)
- [bisphenol A results in decreased inorganic ion homeostasis] which results in decreased uptake of Selenium, in Kidney (PMID 35830335)
- Selenium deficiency promotes the reaction [bisphenol A results in decreased inorganic ion homeostasis], in Kidney (PMID 35830335)
- Selenium deficiency promotes the reaction [[bisphenol A results in decreased inorganic ion homeostasis] which results in decreased uptake of Selenium], in Kidney (PMID 35830335)
- bisphenol A affects iron ion homeostasis, in Liver (PMID 37454720)
- [bisphenol A affects iron ion homeostasis] which results in increased abundance of Iron, in Liver (PMID 37454720)
- bisphenol A promotes the reaction [Selenium deficiency results in increased lactate dehydrogenase activity], in Thymus Gland (PMID 39095152)
- bisphenol A results in increased lactate dehydrogenase activity, in Thymus Gland (PMID 39095152)
- bisphenol A results in increased lactate dehydrogenase activity, in Hepatocytes, Cell Line, Tumor, Extracellular Fluid (PMID 37454720)
- Selenium deficiency promotes the reaction [bisphenol A results in increased lactate dehydrogenase activity], in Thymus Gland (PMID 39095152)
- bisphenol A results in increased L-aspartate:2-oxoglutarate aminotransferase activity, in Serum (PMID 37454720)
- bisphenol A promotes the reaction [[Selenium deficiency affects leukocyte migration involved in inflammatory response] which affects monocyte homeostasis], in Myocardium (PMID 35461921)
- bisphenol A results in increased leukocyte migration involved in inflammatory response, in Myocardium (PMID 35461921)
- [bisphenol A results in increased leukocyte migration involved in inflammatory response] which affects monocyte homeostasis, in Myocardium (PMID 35461921)
- Selenium deficiency promotes the reaction [[bisphenol A results in increased leukocyte migration involved in inflammatory response] which affects monocyte homeostasis], in Myocardium (PMID 35461921)
- bisphenol A affects lipid catabolic process, in Embryo, Nonmammalian, Liver (PMID 33571611)
- bisphenol A affects lipid catabolic process, in Ovary (PMID 34363818)
- [bisphenol A affects lipid catabolic process] which results in increased abundance of Malondialdehyde, in Embryo, Nonmammalian, Liver (PMID 33571611)
- [bisphenol A affects lipid catabolic process] which results in increased abundance of Malondialdehyde, in Ovary (PMID 34363818)
- [bisphenol A co-treated with Dietary Fats] affects lipid catabolic process, in Abdominal Fat (PMID 33010594)
- [[bisphenol A co-treated with Dietary Fats] affects lipid catabolic process] which results in increased abundance of Malondialdehyde, in Abdominal Fat (PMID 33010594)
- bisphenol A results in increased lipid droplet formation, in Liver (PMID 34274649)
- [4-(6-bromo-1,3-benzodioxol-5-yl)-3a,4,5,9b-3H-cyclopenta(c)quinoline co-treated with bisphenol A] results in increased lipid oxidation, in Hepatocytes, Cell Line, Tumor (PMID 37454720)
- [[4-(6-bromo-1,3-benzodioxol-5-yl)-3a,4,5,9b-3H-cyclopenta(c)quinoline co-treated with bisphenol A] results in increased lipid oxidation] which results in increased abundance of Malondialdehyde, in Hepatocytes, Cell Line, Tumor (PMID 37454720)
- bisphenol A results in increased lipid oxidation, in Liver (PMID 37454720)
- bisphenol A results in increased lipid oxidation, in Hepatocytes, Cell Line, Tumor (PMID 37454720)
- [bisphenol A results in increased lipid oxidation] which results in increased abundance of Malondialdehyde, in Liver (PMID 37454720)
- [bisphenol A results in increased lipid oxidation] which results in increased abundance of Malondialdehyde, in Hepatocytes, Cell Line, Tumor (PMID 37454720)
- [bisphenol A results in increased positive regulation of meiotic cell cycle process involved in oocyte maturation] which results in increased meiotic prophase I, in Embryonic Structures, Ovary (PMID 29113915)
- bisphenol A promotes the reaction [Selenium deficiency affects mitochondrion organization], in Thymus Gland, Mitochondria (PMID 39095152)
- bisphenol A results in increased necroptotic process, in Kidney (PMID 35616291)
- bisphenol A results in increased necroptotic process, in Chick Embryo, Kidney (PMID 35616291)
- Selenium deficiency promotes the reaction [bisphenol A results in increased necroptotic process], in Kidney (PMID 35616291)
- Selenium deficiency promotes the reaction [bisphenol A results in increased necroptotic process], in Chick Embryo, Kidney (PMID 35616291)
- bisphenol A results in increased necrotic cell death, in Ovarian Follicle (PMID 34363818)
- bisphenol A results in increased necrotic cell death, in Stromal Cells (PMID 34363818)
- [bisphenol A co-treated with Selenium deficiency] results in increased negative regulation of ATP biosynthetic process, in Brain (PMID 37683847)
- [bisphenol A co-treated with Sodium Selenite deficiency] results in increased negative regulation of ATP biosynthetic process, in Brain, Neurons, Cells, Cultured (PMID 37683847)
- bisphenol A results in increased negative regulation of ATP biosynthetic process, in Hepatocytes, Cell Line, Tumor, Spheroids, Cellular (PMID 35138540)
- MitoTEMPO inhibits the reaction [[bisphenol A co-treated with Sodium Selenite deficiency] results in increased negative regulation of ATP biosynthetic process], in Brain, Neurons, Cells, Cultured (PMID 37683847)
- [bisphenol A co-treated with Selenium deficiency] results in increased negative regulation of catalase activity, in Brain (PMID 37683847)
- [bisphenol A co-treated with Sodium Selenite deficiency] results in increased negative regulation of catalase activity, in Brain, Neurons, Cells, Cultured (PMID 37683847)
- bisphenol A promotes the reaction [Selenium deficiency results in increased negative regulation of catalase activity], in Veins, Endothelial Cells (PMID 37422542)
- bisphenol A results in increased negative regulation of catalase activity, in Neutrophils (PMID 35483150)
- bisphenol A results in increased negative regulation of catalase activity, in Veins, Endothelial Cells (PMID 37422542)
- Eucalyptol inhibits the reaction [bisphenol A results in increased negative regulation of catalase activity], in Neutrophils (PMID 35483150)
- MitoTEMPO inhibits the reaction [[bisphenol A co-treated with Sodium Selenite deficiency] results in increased negative regulation of catalase activity], in Brain, Neurons, Cells, Cultured (PMID 37683847)
- [bisphenol A co-treated with Selenium deficiency] results in increased negative regulation of glutathione peroxidase activity, in Brain (PMID 37683847)
- [bisphenol A co-treated with Sodium Selenite deficiency] results in increased negative regulation of glutathione peroxidase activity, in Brain, Neurons, Cells, Cultured (PMID 37683847)
- bisphenol A results in increased negative regulation of glutathione peroxidase activity, in Neutrophils (PMID 35483150)
- Eucalyptol inhibits the reaction [bisphenol A results in increased negative regulation of glutathione peroxidase activity], in Neutrophils (PMID 35483150)
- MitoTEMPO inhibits the reaction [[bisphenol A co-treated with Sodium Selenite deficiency] results in increased negative regulation of glutathione peroxidase activity], in Brain, Neurons, Cells, Cultured (PMID 37683847)
- bisphenol A results in increased negative regulation of low-density lipoprotein particle clearance, in Liver (PMID 34274649)
- [bisphenol A co-treated with Sodium Selenite deficiency] results in increased negative regulation of mitochondrial membrane potential, in Brain, Neurons, Cells, Cultured (PMID 37683847)
- MitoTEMPO inhibits the reaction [[bisphenol A co-treated with Sodium Selenite deficiency] results in increased negative regulation of mitochondrial membrane potential], in Brain, Neurons, Cells, Cultured (PMID 37683847)
- bisphenol A results in increased negative regulation of ovarian follicle development, in Ovarian Follicle (PMID 34147626)
- [bisphenol A co-treated with Selenium deficiency] results in increased negative regulation of superoxide dismutase activity, in Veins, Endothelial Cells (PMID 37422542)
- [bisphenol A co-treated with Selenium deficiency] results in increased negative regulation of superoxide dismutase activity, in Brain (PMID 37683847)
- [bisphenol A co-treated with Sodium Selenite deficiency] results in increased negative regulation of superoxide dismutase activity, in Brain, Neurons, Cells, Cultured (PMID 37683847)
- MitoTEMPO inhibits the reaction [[bisphenol A co-treated with Sodium Selenite deficiency] results in increased negative regulation of superoxide dismutase activity], in Brain, Neurons, Cells, Cultured (PMID 37683847)
- bisphenol A results in decreased neutrophil extracellular trap, in Neutrophils (PMID 35483150)
- Eucalyptol inhibits the reaction [bisphenol A results in decreased neutrophil extracellular trap], in Neutrophils (PMID 35483150)
- bisphenol A affects nitric oxide metabolic process, in Myocardium (PMID 35461921)
- [bisphenol A affects nitric oxide metabolic process] which results in increased abundance of Nitric Oxide, in Myocardium (PMID 35461921)
- bisphenol A promotes the reaction [[Selenium deficiency affects nitric oxide metabolic process] which results in increased abundance of Nitric Oxide], in Myocardium (PMID 35461921)
- Selenium deficiency promotes the reaction [[bisphenol A affects nitric oxide metabolic process] which results in increased abundance of Nitric Oxide], in Myocardium (PMID 35461921)
- bisphenol A promotes the reaction [Selenium deficiency results in increased nitric-oxide synthase activity], in Myocardium (PMID 35461921)
- bisphenol A results in increased nitric-oxide synthase activity, in Myocardium (PMID 35461921)
- Selenium deficiency promotes the reaction [bisphenol A results in increased nitric-oxide synthase activity], in Myocardium (PMID 35461921)
- bisphenol A results in increased ovarian follicle atresia, in Ovarian Follicle (PMID 34363818)
- 3-methyladenine promotes the reaction [[bisphenol A co-treated with Sodium Selenite deficiency] results in increased positive regulation of apoptotic process], in Brain, Neurons, Cells, Cultured (PMID 37683847)
- [bisphenol A co-treated with Selenium deficiency] results in increased positive regulation of apoptotic process, in Brain (PMID 37683847)
- [bisphenol A co-treated with Sodium Selenite deficiency] results in increased positive regulation of apoptotic process, in Brain, Neurons, Cells, Cultured (PMID 37683847)
- bisphenol A results in increased positive regulation of apoptotic process, in Neutrophils (PMID 35483150)
- Eucalyptol inhibits the reaction [bisphenol A results in increased positive regulation of apoptotic process], in Neutrophils (PMID 35483150)
- MitoTEMPO inhibits the reaction [[bisphenol A co-treated with Sodium Selenite deficiency] results in increased positive regulation of apoptotic process], in Brain, Neurons, Cells, Cultured (PMID 37683847)
- Sirolimus inhibits the reaction [[bisphenol A co-treated with Sodium Selenite deficiency] results in increased positive regulation of apoptotic process], in Brain, Neurons, Cells, Cultured (PMID 37683847)
- bisphenol A results in increased positive regulation of autophagosome assembly, in Chick Embryo, Kidney, Cells, Cultured (PMID 35830335)
- bisphenol A results in increased positive regulation of autophagosome maturation, in Chick Embryo, Kidney, Cells, Cultured (PMID 35830335)
- bisphenol A results in increased positive regulation of autophagy, in Kidney (PMID 35830335)
- Selenium deficiency promotes the reaction [bisphenol A results in increased positive regulation of autophagy], in Kidney (PMID 35830335)
- bisphenol A analog results in increased positive regulation of cell death, in Liver, Hepatocytes (PMID 33683738)
- bisphenol A promotes the reaction [Selenium deficiency results in increased positive regulation of cell death], in Veins, Endothelial Cells (PMID 37422542)
- bisphenol A results in increased positive regulation of cell death, in Liver, Hepatocytes (PMID 33683738)
- bisphenol A results in increased positive regulation of cellular extravasation, in Ovary, Plasma Cells (PMID 34147626)
- bisphenol A results in increased positive regulation of cellular extravasation, in Ovary, Lymphocytes (PMID 34147626)
- [bisphenol A results in increased positive regulation of cellular response to oxidative stress] which results in increased abundance of Malondialdehyde, in Neutrophils (PMID 35483150)
- Eucalyptol inhibits the reaction [[bisphenol A results in increased positive regulation of cellular response to oxidative stress] which results in increased abundance of Malondialdehyde], in Neutrophils (PMID 35483150)
- bisphenol A results in increased positive regulation of cholesterol biosynthetic process, in Liver (PMID 34274649)
- bisphenol A results in increased positive regulation of high-density lipoprotein particle clearance, in Liver (PMID 34274649)
- [bisphenol A co-treated with Selenium deficiency] results in increased positive regulation of lipid catabolic process, in Brain (PMID 37683847)
- [bisphenol A co-treated with Sodium Selenite deficiency] results in increased positive regulation of lipid catabolic process, in Brain, Neurons, Cells, Cultured (PMID 37683847)
- MitoTEMPO inhibits the reaction [[bisphenol A co-treated with Sodium Selenite deficiency] results in increased positive regulation of lipid catabolic process], in Brain, Neurons, Cells, Cultured (PMID 37683847)
- bisphenol A results in increased positive regulation of meiotic cell cycle process involved in oocyte maturation, in Embryonic Structures, Ovary (PMID 29113915)
- Fulvestrant inhibits the reaction [bisphenol A results in increased positive regulation of meiotic cell cycle process involved in oocyte maturation], in Embryonic Structures, Ovary (PMID 29113915)
- bisphenol A results in increased positive regulation of meiotic DNA double-strand break formation, in Embryonic Structures, Oocytes (PMID 29113915)
- [bisphenol A co-treated with Sodium Selenite deficiency] results in increased positive regulation of mitophagy, in Brain, Neurons, Cells, Cultured (PMID 37683847)
- bisphenol A results in increased positive regulation of necroptotic process, in Neutrophils (PMID 35483150)
- Eucalyptol inhibits the reaction [bisphenol A results in increased positive regulation of necroptotic process], in Neutrophils (PMID 35483150)
- [Selenium deficiency co-treated with bisphenol A] results in increased positive regulation of necroptotic process, in Veins, Endothelial Cells (PMID 37422542)
- bisphenol A results in increased positive regulation of nitric oxide biosynthetic process, in Neutrophils (PMID 35483150)
- bisphenol A results in increased positive regulation of nitric oxide biosynthetic process, in Kidney (PMID 35830335)
- bisphenol A results in increased positive regulation of nitric oxide biosynthetic process, in Chick Embryo, Kidney, Cells, Cultured (PMID 35830335)
- bisphenol A results in increased positive regulation of nitric oxide biosynthetic process, in Stomach (PMID 38626692)
- Eucalyptol inhibits the reaction [bisphenol A results in increased positive regulation of nitric oxide biosynthetic process], in Neutrophils (PMID 35483150)
- Selenium deficiency promotes the reaction [bisphenol A results in increased positive regulation of nitric oxide biosynthetic process], in Kidney (PMID 35830335)
- Selenium deficiency promotes the reaction [bisphenol A results in increased positive regulation of nitric oxide biosynthetic process], in Chick Embryo, Kidney, Cells, Cultured (PMID 35830335)
- Sodium Selenite deficiency promotes the reaction [bisphenol A results in increased positive regulation of nitric oxide biosynthetic process], in Stomach (PMID 38626692)
- bisphenol A results in increased positive regulation of nitric-oxide synthase activity, in Neutrophils (PMID 35483150)
- Eucalyptol inhibits the reaction [bisphenol A results in increased positive regulation of nitric-oxide synthase activity], in Neutrophils (PMID 35483150)
- bisphenol A results in increased positive regulation of pyroptosis, in Stomach, Muscle, Smooth (PMID 38626692)
- [bisphenol A co-treated with Selenium deficiency] results in increased positive regulation of reactive oxygen species biosynthetic process, in Brain, Neurons, Cells, Cultured (PMID 37683847)
- [bisphenol A co-treated with Sodium Selenite deficiency] results in increased positive regulation of reactive oxygen species biosynthetic process, in Brain, Neurons, Cells, Cultured (PMID 37683847)
- bisphenol A promotes the reaction [Selenium deficiency results in increased positive regulation of reactive oxygen species biosynthetic process], in Veins, Endothelial Cells (PMID 37422542)
- bisphenol A results in increased positive regulation of triglyceride biosynthetic process, in Liver (PMID 34274649)
- bisphenol A promotes the reaction [Selenium deficiency results in increased protein lipidation involved in autophagosome assembly], in Chick Embryo, Kidney, Cells, Cultured (PMID 35830335)
- bisphenol A results in increased protein lipidation involved in autophagosome assembly, in Chick Embryo, Kidney, Cells, Cultured (PMID 35830335)
- bisphenol A results in increased protein lipidation involved in autophagosome assembly, in Kidney (PMID 35830335)
- Selenium deficiency promotes the reaction [bisphenol A results in increased protein lipidation involved in autophagosome assembly], in Chick Embryo, Kidney, Cells, Cultured (PMID 35830335)
- Selenium deficiency promotes the reaction [bisphenol A results in increased protein lipidation involved in autophagosome assembly], in Kidney (PMID 35830335)
- 4,4',4''-(4-propyl-((1)H)-pyrazole-1,3,5-triyl) tris-phenol inhibits the reaction [[bisphenol A affects reactive oxygen species metabolic process] which results in increased abundance of Reactive Oxygen Species], in Granulosa Cells, Cells, Cultured, Intracellular Space (PMID 34363818)
- Acetylcysteine inhibits the reaction [[bisphenol A affects reactive oxygen species metabolic process] which results in increased abundance of Reactive Oxygen Species], in Granulosa Cells, Cells, Cultured, Intracellular Space (PMID 34363818)
- Acetylcysteine inhibits the reaction [[bisphenol A results in increased reactive oxygen species metabolic process] which results in increased abundance of Reactive Oxygen Species], in Lymphocytes, Cell Line, Tumor, Intracellular Space (PMID 39095152)
- bisphenol A affects reactive oxygen species metabolic process, in Granulosa Cells, Cells, Cultured, Intracellular Space (PMID 34363818)
- [bisphenol A affects reactive oxygen species metabolic process] which results in increased abundance of Reactive Oxygen Species, in Granulosa Cells, Cells, Cultured, Intracellular Space (PMID 34363818)
- [bisphenol A affects reactive oxygen species metabolic process] which results in increased abundance of Reactive Oxygen Species, in Chick Embryo, Kidney (PMID 35616291)
- bisphenol A promotes the reaction [[Selenium deficiency results in increased reactive oxygen species metabolic process] which results in increased abundance of Hydrogen Peroxide], in Thymus Gland (PMID 39095152)
- bisphenol A promotes the reaction [[Selenium deficiency results in increased reactive oxygen species metabolic process] which results in increased abundance of Hydrogen Peroxide], in Lymphocytes, Cell Line, Tumor (PMID 39095152)
- bisphenol A promotes the reaction [[Selenium deficiency results in increased reactive oxygen species metabolic process] which results in increased abundance of Malondialdehyde], in Thymus Gland (PMID 39095152)
- bisphenol A promotes the reaction [[Selenium deficiency results in increased reactive oxygen species metabolic process] which results in increased abundance of Malondialdehyde], in Lymphocytes, Cell Line, Tumor (PMID 39095152)
- bisphenol A results in increased reactive oxygen species metabolic process, in Thymus Gland (PMID 39095152)
- bisphenol A results in increased reactive oxygen species metabolic process, in Lymphocytes, Cell Line, Tumor (PMID 39095152)
- [bisphenol A results in increased reactive oxygen species metabolic process] which results in increased abundance of Hydrogen Peroxide, in Thymus Gland (PMID 39095152)
- [bisphenol A results in increased reactive oxygen species metabolic process] which results in increased abundance of Hydrogen Peroxide, in Lymphocytes, Cell Line, Tumor (PMID 39095152)
- [bisphenol A results in increased reactive oxygen species metabolic process] which results in increased abundance of Malondialdehyde, in Thymus Gland (PMID 39095152)
- [bisphenol A results in increased reactive oxygen species metabolic process] which results in increased abundance of Malondialdehyde, in Lymphocytes, Cell Line, Tumor (PMID 39095152)
- [bisphenol A results in increased reactive oxygen species metabolic process] which results in increased abundance of Reactive Oxygen Species, in Lymphocytes, Cell Line, Tumor, Intracellular Space (PMID 39095152)
- Genistein inhibits the reaction [[bisphenol A affects reactive oxygen species metabolic process] which results in increased abundance of Reactive Oxygen Species], in Granulosa Cells, Cells, Cultured, Intracellular Space (PMID 34363818)
- Selenium deficiency promotes the reaction [[bisphenol A affects reactive oxygen species metabolic process] which results in increased abundance of Reactive Oxygen Species], in Chick Embryo, Kidney (PMID 35616291)
- Selenium deficiency promotes the reaction [[bisphenol A results in increased reactive oxygen species metabolic process] which results in increased abundance of Hydrogen Peroxide], in Thymus Gland (PMID 39095152)
- Selenium deficiency promotes the reaction [[bisphenol A results in increased reactive oxygen species metabolic process] which results in increased abundance of Hydrogen Peroxide], in Lymphocytes, Cell Line, Tumor (PMID 39095152)
- Selenium deficiency promotes the reaction [[bisphenol A results in increased reactive oxygen species metabolic process] which results in increased abundance of Malondialdehyde], in Thymus Gland (PMID 39095152)
- Selenium deficiency promotes the reaction [[bisphenol A results in increased reactive oxygen species metabolic process] which results in increased abundance of Malondialdehyde], in Lymphocytes, Cell Line, Tumor (PMID 39095152)
- bisphenol A results in decreased regulation of glucose metabolic process, in Liver (PMID 34274649)
- bisphenol A affects regulation of superoxide dismutase activity, in Kidney (PMID 35616291)
- bisphenol A affects regulation of superoxide dismutase activity, in Chick Embryo, Kidney (PMID 35616291)
- Selenium deficiency promotes the reaction [bisphenol A affects regulation of superoxide dismutase activity], in Kidney (PMID 35616291)
- Selenium deficiency promotes the reaction [bisphenol A affects regulation of superoxide dismutase activity], in Chick Embryo, Kidney (PMID 35616291)
- [Selenium deficiency results in increased response to bisphenol A] which results in increased uptake of bisphenol A, in Kidney (PMID 35830335)
- [bisphenol A co-treated with Selenium deficiency] results in decreased superoxide dismutase activity, in Arteries (PMID 37012668)
- bisphenol A promotes the reaction [Dietary Fats results in decreased superoxide dismutase activity], in Abdominal Fat (PMID 33010594)
- bisphenol A results in decreased superoxide dismutase activity, in Arteries (PMID 37012668)
- [4-(6-bromo-1,3-benzodioxol-5-yl)-3a,4,5,9b-3H-cyclopenta(c)quinoline co-treated with bisphenol A] affects triglyceride metabolic process, in Hepatocytes, Cell Line, Tumor, Intracellular Space (PMID 37454720)
- [[4-(6-bromo-1,3-benzodioxol-5-yl)-3a,4,5,9b-3H-cyclopenta(c)quinoline co-treated with bisphenol A] affects triglyceride metabolic process] which results in increased abundance of Triglycerides, in Hepatocytes, Cell Line, Tumor, Intracellular Space (PMID 37454720)
- bisphenol A affects triglyceride metabolic process, in Liver (PMID 37454720)
- bisphenol A affects triglyceride metabolic process, in Serum (PMID 37454720)
- bisphenol A affects triglyceride metabolic process, in Hepatocytes, Cell Line, Tumor, Intracellular Space (PMID 37454720)
- [bisphenol A affects triglyceride metabolic process] which results in increased abundance of Triglycerides, in Liver (PMID 37454720)
- [bisphenol A affects triglyceride metabolic process] which results in increased abundance of Triglycerides, in Serum (PMID 37454720)
- [bisphenol A affects triglyceride metabolic process] which results in increased abundance of Triglycerides, in Hepatocytes, Cell Line, Tumor, Intracellular Space (PMID 37454720)
- [Dietary Fats co-treated with bisphenol A] affects triglyceride metabolic process, in Abdominal Fat (PMID 33010594)
- [[Dietary Fats co-treated with bisphenol A] affects triglyceride metabolic process] which results in increased abundance of Triglycerides, in Abdominal Fat (PMID 33010594)
